UBP2 (SGD:S000005650)
GO-CAM causal activity model. Organism: Saccharomyces cerevisiae S288C.

Annotated activities:
- UBP2 has cysteine-type deubiquitinase activity; input RSP5 [PMID 24069405]
- UBP2 has cysteine-type deubiquitinase activity [PMID 1429680]
- UBP2 acts in protein deubiquitination (input FZO1) [PMID 23317502]
- UBP2 acts in ubiquitin recycling (part of cellular response to hydrogen peroxide) [PMID 25622294]
- UBP2 acts in ubiquitin-dependent protein catabolic process via the multivesicular body sorting pathway [PMID 19165343]
- UBP2 acts in positive regulation of mitochondrial fusion [PMID 23317502]
- UBP2 acts in protein deubiquitination (input RSP5) [PMID 24069405]
- UBP2 acts in protein deubiquitination [PMID 15933713]
Other statements:
- UBP2 (located in cytoplasm) [PMID 1429680]